MNXR160037: Very long O-antigen consisting of 100 repeat units group O:56 to lipopolysaccharide ligase

Reaction: Periplasmic lipopolysaccharide group O:56 with a very long O antigen polysaccharide (MNXM1092168) + undecaprenyl diphosphate (MNXM1364680) = Periplasmic O antigen group O:56 polysaccharide with a very long chain length (100 repeat units) (MNXM1092376) + Core oligosaccharide lipid A (MNXM47647)
Not balanced or not checked.
Compounds:
- Periplasmic lipopolysaccharide group O:56 with a very long O antigen polysaccharide (MNXM1092168; biggM:LPS56_VL)
- undecaprenyl diphosphate (MNXM1364680; chebi:53042), C55H92O7P2, charge 0, SMILES CC(C)=CCCC(C)=CCCC(C)=CCCC(C)=CCCC(C)=CCCC(C)=CCCC(C)=CCCC(C)=CCCC(C)=CCCC(C)=CCCC(C)=CCOP(=O)(O)OP(=O)(O)O
- Periplasmic O antigen group O:56 polysaccharide with a very long chain length (100 repeat units) (MNXM1092376; biggM:OA56_VL)
- Core oligosaccharide lipid A (MNXM47647; biggM:colipa), C176H307N2O100P4, charge -7, SMILES CCCCCCCCCCCCCC(=O)OC(CCCCCCCCCCC)CC(=O)OC1C(NC(=O)CC(CCCCCCCCCCC)OC(=O)CCCCCCCCCCC)C(OCC2OC(OP(=O)([O-])O)C(NC(=O)CC(O)CCCCCCCCCCC)C(OC(=O)CC(O)CCCCCCCCCCC)C2O)OC(COC2(C(=O)[O-])CC(OC3(C(=O)[O-])CC(OC4(C(=O)[O-])CC(O)C(O)C(C(O)CO)O4)C(OC4OC(C)C(O)C(O)C4O)C(C(O)CO)O3)C(OC3OC(C(O)CO)C(OP(=O)([O-])O)C(OC4OC(C(O)COC5OC(C(O)CO)C(O)C(O)C5O)C(OP(=O)([O-])O)C(OC5OC(COC6OC(CO)C(O)C(O)C6O)C(O)C(OC6OC(CO)C(O)C(O)C6OC6OC(COC7OC(C(O)CO)C(O)C(O)C7O)C(O)C(O)C6O)C5O)C4O)C3O)C(C(O)CO)O2)C1OP(=O)([O-])O

The same reaction in each source database:
- BiGG OA56LVL (Very long O-antigen consisting of 100 repeat units group O:56 to lipopolysaccharide ligase): H+ + Undecaprenyl diphosphate + Periplasmic lipopolysaccharide group O:56 with a very long O antigen polysaccharide = Core oligosaccharide lipid A + Periplasmic O antigen group O:56 polysaccharide with a very long chain length (100 repeat units)
